SMIM10L2B (Homo sapiens): relations recorded in Comparative Toxicogenomics Database

SMIM10L2B is affected by (+)-catechin [PMID 24763279]; 17beta-estradiol [PMID 22574217]; acrylamide [PMID 32763439]; aldehyde [PMID 25014914]; all-trans-retinoic acid [PMID 23724009]; aristolochic acid A [PMID 33212167]; benzo[a]pyrene [PMID 27901495, 32234424]; butanal [PMID 26079696]; doxorubicin [PMID 29803840]; iron dichloride [PMID 35984750]; pentanal [PMID 26079696]; propanal [PMID 26079696]; silicon dioxide [PMID 25895662]; valproic acid [PMID 28001369, 29154799].